A mathematical model


Functions
- uniform(a, b) = (a + b) / 2
- min(a, b) = {a if a < b; otherwise b}

Parameters
SimulationSize = 100 item^0; InstructionNumber = 0; Random = -1; Time = -1; Healthy = 0; Sick = 0; Dead = 0; Male = 0; Age = 0

Initial assignments
- Healthy = selector(1, d0)
- Sick = selector(0, d0)
- Dead = selector(0, d0)
- Male = selector(0, d0)
- Age = selector(1, d0)

Events
- TimeIncrease: when selector(InstructionNumber, d0) = 0, after a delay of 1, set Time = selector(Time, d0) + 1, InstructionNumber = 0.1
- ResultSamplePoint: when selector(InstructionNumber, d0) = 0.1, after a delay of 1, set InstructionNumber = 0.2
- Terminate: when selector(InstructionNumber, d0) = 0.2 and selector(Dead, d0) = 0 and selector(Time, d0) < 10, after a delay of 1, set InstructionNumber = 1
- Age Increase_Lead: when selector(InstructionNumber, d0) = 1, after a delay of 1, set Random = uniform(0, 1), InstructionNumber = 1.5
- Age Increase_0: when selector(InstructionNumber, d0) = 1.5 and true, after a delay of 1, set Age = selector(Age, d0) + 1, InstructionNumber = 2
- Age Increase_1: when selector(InstructionNumber, d0) = 1.5 and false, after a delay of 1, set InstructionNumber = 2
- Healthy_Transition_Lead: when selector(InstructionNumber, d0) = 2, after a delay of 1, set Random = uniform(0, 1), InstructionNumber = 2.5
- Healthy_Transition_0: when selector(InstructionNumber, d0) = 2.5 and selector(Healthy, d0) = 1 and selector(Random, d0) >= 0 and selector(Random, d0) < 0 + selector(Age, d0) / 1000, after a delay of 1, set Healthy = 0, Dead = 1, InstructionNumber = 0
- Healthy_Transition_1: when selector(InstructionNumber, d0) = 2.5 and selector(Healthy, d0) = 1 and selector(Random, d0) >= 0 + selector(Age, d0) / 1000 and selector(Random, d0) < 0 + selector(Age, d0) / 1000 + min(0.8, 0.1 * (1 + selector(Male, d0)) + 0.01 * selector(Age, d0)), after a delay of 1, set Healthy = 0, Sick = 1, InstructionNumber = 0
- Healthy_Transition_2: when selector(InstructionNumber, d0) = 2.5 and selector(Healthy, d0) = 1 and selector(Random, d0) >= 0 + selector(Age, d0) / 1000 + min(0.8, 0.1 * (1 + selector(Male, d0)) + 0.01 * selector(Age, d0)) and selector(Random, d0) < 1, after a delay of 1, set InstructionNumber = 0
- Sick_Transition_Lead: when selector(InstructionNumber, d0) = 2, after a delay of 1, set Random = uniform(0, 1), InstructionNumber = 2.5
- Sick_Transition_0: when selector(InstructionNumber, d0) = 2.5 and selector(Sick, d0) = 1 and selector(Random, d0) >= 0 and selector(Random, d0) < 0 + 0.1, after a delay of 1, set Sick = 0, Healthy = 1, InstructionNumber = 0
- Sick_Transition_1: when selector(InstructionNumber, d0) = 2.5 and selector(Sick, d0) = 1 and selector(Random, d0) >= 0 + 0.1 and selector(Random, d0) < 0 + 0.1 + min(0.9, 0.01 * selector(Age, d0) + 0.2 * selector(Male, d0)), after a delay of 1, set Sick = 0, Dead = 1, InstructionNumber = 0
- Sick_Transition_2: when selector(InstructionNumber, d0) = 2.5 and selector(Sick, d0) = 1 and selector(Random, d0) >= 0 + 0.1 + min(0.9, 0.01 * selector(Age, d0) + 0.2 * selector(Male, d0)) and selector(Random, d0) < 1, after a delay of 1, set InstructionNumber = 0

This is MODEL1803120005 (BioModels MODEL1803120005).